SPI1: pathway-derived functional interactions
Reactome functional interaction network. Organism: Homo sapiens.

SPI1 acts on [expression control, same complex, shared input] FLI1, GSC, RUNX1.
SPI1 acts on [expression control, same reaction] NR3C1.
SPI1 acts on [expression control] ABT1, ACP5, ACSS2, ADCY7, ADTRP, AFAP1L2, AFF3, AGR2, AGT, ANG, APP, ARHGAP24, ARHGEF2, ASCL1, ATAD2B, ATP8B1, AURKB, B2M, BCLAF1, BCR, BHLHA15, BIRC2, BLK, BLNK, BMP7, BMPR2, BNC1, BRCA1, BTK, CALCR, CASP14, CASP8, CCL5, CCNK, CD163, CD28, CD33, CD36, CD38, CD53, CD68, CD74, CD86, CHD6, CHI3L1, CIITA, CLCF1, CPNE5, CSF2, CSF2RA, CTSK, CXCR2, CXCR3, CYBB, DAB2, DDX17, DEAF1, DKK3, DLK1, DMRT2, DSC2, EBI3, ECD, EHF, ELANE, ELF1, ERBB3, ERP29, FBXW7, FCER2, FCGR1A, FERMT1, FES, FGFR1, FHL1, FNTA, FOLR1, FOXF1, FOXR1, FUT8, FYN, GAS7, GATA1, GATA3, GCLC, GFI1, GPR183, GRHL3, GSTP1, HAMP, HIVEP2, HLA-DRB1, HLF, HMOX1, HNF1B, HOXC5, HOXC6, HPN, ICAM1, ID3, IGHG3, IGSF1, IKBKE, IL12B, IL1A, IL1B, IL1RN, IL2RG, IL3, IL4I1, IL5, IL6R, IRF2, IRF5, IRF7, IRX4, ITGA2B, ITGA6, ITGAM, ITGAX, ITGB1BP1, ITGB2, JCHAIN, JUP, KCTD19, KLC3, KLF1, KLF6, KRT6A, KRTDAP, LAPTM5, LCN2, LILRB1, LPIN1, LPXN, LRRC32, LSP1, LY6D, LY86, LYN, MAP3K5, MAPK1, MCM3AP, MDFI, MED15, MMP2, MNDA, MPIG6B, MSR1, MSX2.
SPI1 acts on [expression control] MYD88, NANOS3, NCF2, NCKAP1L, NCOA3, NCOA7, NDRG2, NFKB1, NLRP2, NLRP6, NONO, NR0B2, NRROS, NTS, OPTN, PARP10, PBX2, PCGF2, PDCD4, PDGFRB, PHF19, PIK3R2, PKN1, PKP1, PLCG2, PLEK, PPM1F, PPP1R13L, PRAME, PRMT1, PRNP, PRTN3, PSMB8, PTAFR, PTCRA, PTPN6, PTPRC, QKI, RAMP2, RASSF2, RDX, RECQL5, RHOH, RNASE2, RPS6KA1, RUNX3, SCARB1, SCARB2, SEMA3A, SEMA3E, SEMA7A, SERPINB1, SERPINE2, SERPINF2, SHH, SLC40A1, SNAI3, SP100, SP110, SP140, SPHK1, SPIB, SRCAP, STAT5A, SYK, TAF7, TDRD1, TESC, TFF1, TGFBR2, TIPARP, TLR4, TLR6, TLR7, TMEM119, TNF, TNNI2, TRAK1, TREX1, TRIM37, TRIM38, UCP2, USF1, USP20, VAMP5, WAS, WNT7A, WWOX, YAP1, ZBTB32, ZBTB47, ZEB1, ZNF296, ZNF484, ZNF490, ZNF595, ZNF655, ZNF718, ZNF750, ZNF789, ZNF791.
SPI1 acts on and is acted on by [expression control] POU2F2, TFAP2C.
SPI1 acts on and is inhibited (-) by [activation, inhibition, same complex, same reaction, shared input] MYB.
SPI1 acts on and is inhibited (-) by [expression control, inhibition, same complex, shared input] RB1.
SPI1 is acted on by [catalysis] MAPK15, MAPK3, MAPK6, MAPK7.
SPI1 is acted on by [expression control, same complex, shared input] EP300, GATA2, TBP.
SPI1 is acted on by [expression control, same reaction] CEBPB.
SPI1 is acted on by [expression control] CEBPE, CTCF, FOS, JUN, JUND, MAX, MXI1, MYC, NR2C2, NRF1, POU2F1, PRDM1, RAD21, RFX5, SMARCC1, SP1, STAT3, TFAP2A, USF2, ZNF263.
SPI1 is functionally linked, without direction, to [same complex, same reaction, shared input] CEBPA.
SPI1 is functionally linked, without direction, to [same complex, shared input] DEK, PML, TAL1.
SPI1 is functionally linked, without direction, to [same reaction] CEBPD, ETS1, ETS2, IRF8, LEF1, RARA, RXRA, STAT6, ZBTB17.
SPI1 is inhibited by (-) [inhibition, same complex, shared input] E2F1, E2F2, E2F3, TFDP1.